MNXR162529: 3 hydroxyacyl Coa dehydratase 3R 3 hydroxy 7Z tetradecenyl CoA

Reaction: Trans cis tetradeca 2 7 dienoyl CoA (MNXM1094269) + H2O (WATER) = (R)-3-hydroxy-cis-myristol-7-eoyl-CoA (MNXM6018)
Not balanced or not checked.
Compounds:
- Trans cis tetradeca 2 7 dienoyl CoA (MNXM1094269; biggM:tde2coa)
- H2O (WATER; mnx:WATER), H2O, charge 0, SMILES [H]O[H]
- (R)-3-hydroxy-cis-myristol-7-eoyl-CoA (MNXM6018; biggM:R_3hcmrs7ecoa)

The same reaction in each source database:
- BiGG RECOAH21 (3 hydroxyacyl Coa dehydratase 3R 3 hydroxy 7Z tetradecenyl CoA): H2O H2O + Trans cis tetradeca 2 7 dienoyl CoA = (R)-3-hydroxy-cis-myristol-7-eoyl-CoA
